MSH6: innate immunity interactions
Curated in InnateDB. Organism: Homo sapiens.

- NME2 physically associates with MSH6 promoter (physical association; MSH6 DNA). chromatin immunoprecipitation assay, epithelial cell of lung, lung adenocarcinoma cell line, PMID 25249619